Glutamate Metabolism in Escherichia coli BW2952
Subsystem of iBWG_1329, a genome-scale metabolic model of Escherichia coli BW2952. It holds 6 reactions and 10 genes.

reaction | equation | compartment | EC | gene rule | PMID
GLUNpp: Glutaminase | L-Glutamine + H2O -> L-Glutamate + Ammonium | periplasm | 6.3.5.2, 4.3.3.6, 6.3.5.5, 1.4.7.1, 6.3.5.4, 3.5.1.2, 6.3.4.2, 1.4.1.13, 3.5.1.38 | BWG_RS14810 | -
GLNS: Glutamine synthetase | ATP + L-Glutamate + Ammonium -> ADP + L-Glutamine + H+ + Phosphate | cytosol | 6.3.1.2 | BWG_RS19560 or BWG_RS06250 | -
GLUN: Glutaminase | L-Glutamine + H2O -> L-Glutamate + Ammonium | cytosol | 6.3.5.2, 4.3.3.6, 6.3.5.5, 1.4.7.1, 6.3.5.4, 3.5.1.2, 6.3.4.2, 1.4.1.13, 3.5.1.38 | pabB or BWG_RS02035 or BWG_RS07450 | -
GLUDy: Glutamate dehydrogenase (NADP) | L-Glutamate + H2O + NADP+ <-> 2-Oxoglutarate + H+ + NADPH + Ammonium | cytosol | 1.4.1.13, 1.4.1.3, 1.4.1.4 | BWG_RS08670 | -
GLUSy: Glutamate synthase (NADPH) | 2-Oxoglutarate + L-Glutamine + H+ + NADPH -> 2 L-Glutamate + NADP+ | cytosol | 1.4.1.13 | BWG_RS16100 and BWG_RS16105 | -
GLUDC: Glutamate Decarboxylase | L-Glutamate + H+ -> 4-Aminobutanoate + CO2 | cytosol | 4.1.1.15 | BWG_RS07285 | -

Genes: BWG_RS14810, BWG_RS19560, BWG_RS06250, BWG_RS08670, BWG_RS07285, pabB, BWG_RS02035, BWG_RS07450, BWG_RS16100, BWG_RS16105